Curated chemical-gene interactions, Comparative Toxicogenomics Database (part 3 of 5)
Organism: Homo sapiens

- bisphenol AF inhibits the reaction [[INS protein co-treated with 1-Methyl-3-isobutylxanthine co-treated with Dexamethasone co-treated with the compound] results in decreased expression of STAT1 protein] (PMID 31596606)
- bisphenol AF inhibits the reaction [[INS protein co-treated with 1-Methyl-3-isobutylxanthine co-treated with Dexamethasone co-treated with the compound] results in decreased expression of TNF mRNA] (PMID 31596606)
- bisphenol AF inhibits the reaction [[INS protein co-treated with 1-Methyl-3-isobutylxanthine co-treated with Dexamethasone co-treated with the compound] results in increased expression of LEP mRNA] (PMID 31596606)
- [INS protein co-treated with 1-Methyl-3-isobutylxanthine co-treated with Dexamethasone co-treated with the compound co-treated with bisphenol AF] results in increased expression of PPARGC1A mRNA (PMID 31596606)
- [INS protein co-treated with 1-Methyl-3-isobutylxanthine co-treated with Dexamethasone co-treated with the compound co-treated with bisphenol AF] results in increased expression of PPARG mRNA (PMID 31596606)
- [INS protein co-treated with 1-Methyl-3-isobutylxanthine co-treated with Dexamethasone co-treated with the compound co-treated with bisphenol AF] results in increased expression of SLC2A4 mRNA (PMID 31596606)
- [INS protein co-treated with 1-Methyl-3-isobutylxanthine co-treated with Dexamethasone co-treated with the compound co-treated with bisphenol AF] results in increased expression of STAT1 mRNA (PMID 31596606)
- [INS protein co-treated with 1-Methyl-3-isobutylxanthine co-treated with Dexamethasone co-treated with the compound co-treated with bisphenol AF] results in increased expression of UCP1 mRNA (PMID 31596606)
- [INS protein co-treated with 1-Methyl-3-isobutylxanthine co-treated with Dexamethasone co-treated with the compound] results in decreased expression of IRF1 mRNA (PMID 31596606)
- [INS protein co-treated with 1-Methyl-3-isobutylxanthine co-treated with Dexamethasone co-treated with the compound] results in decreased expression of ISG15 mRNA (PMID 31596606)
- [INS protein co-treated with 1-Methyl-3-isobutylxanthine co-treated with Dexamethasone co-treated with the compound] results in decreased expression of STAT1 mRNA (PMID 31596606)
- [INS protein co-treated with 1-Methyl-3-isobutylxanthine co-treated with Dexamethasone co-treated with the compound] results in decreased expression of STAT1 protein (PMID 31596606)
- [INS protein co-treated with 1-Methyl-3-isobutylxanthine co-treated with Dexamethasone co-treated with the compound] results in decreased expression of TNF mRNA (PMID 31596606)
- [INS protein co-treated with 1-Methyl-3-isobutylxanthine co-treated with Dexamethasone co-treated with the compound] results in increased expression of LEP mRNA (PMID 31596606)
- [INS protein co-treated with 1-Methyl-3-isobutylxanthine co-treated with Dexamethasone co-treated with the compound] results in increased expression of PPARGC1A mRNA (PMID 31596606)
- [INS protein co-treated with 1-Methyl-3-isobutylxanthine co-treated with Dexamethasone co-treated with the compound] results in increased expression of PPARG mRNA (PMID 31596606)
- [INS protein co-treated with 1-Methyl-3-isobutylxanthine co-treated with Dexamethasone co-treated with the compound] results in increased expression of PPARG protein (PMID 31596606)
- [INS protein co-treated with 1-Methyl-3-isobutylxanthine co-treated with Dexamethasone co-treated with the compound] results in increased expression of SLC2A4 mRNA (PMID 31596606)
- [INS protein co-treated with 1-Methyl-3-isobutylxanthine co-treated with Dexamethasone co-treated with the compound] results in increased expression of STAT1 protein (PMID 31596606)
- [INS protein co-treated with 1-Methyl-3-isobutylxanthine co-treated with Dexamethasone co-treated with the compound] results in increased expression of UCP1 mRNA (PMID 31596606)
- [Orlistat co-treated with the compound co-treated with TF protein co-treated with INS protein co-treated with Dexamethasone co-treated with 1-Methyl-3-isobutylxanthine co-treated with Hydrocortisone co-treated with Triiodothyronine] results in decreased expression of NFE2L2 mRNA (PMID 33476690)
- [Orlistat co-treated with the compound co-treated with TF protein co-treated with INS protein co-treated with Dexamethasone co-treated with 1-Methyl-3-isobutylxanthine co-treated with Hydrocortisone co-treated with Triiodothyronine] results in decreased expression of TGFB1 mRNA (PMID 33476690)
- Orlistat inhibits the reaction [[the compound co-treated with TF protein co-treated with INS protein co-treated with Dexamethasone co-treated with 1-Methyl-3-isobutylxanthine co-treated with Hydrocortisone co-treated with Triiodothyronine] results in increased expression of PPARD mRNA] (PMID 33476690)
- Orlistat inhibits the reaction [[the compound co-treated with TF protein co-treated with INS protein co-treated with Dexamethasone co-treated with 1-Methyl-3-isobutylxanthine co-treated with Hydrocortisone co-treated with Triiodothyronine] results in increased expression of UCP1 mRNA] (PMID 33476690)
- [the compound co-treated with 1-Methyl-3-isobutylxanthine co-treated with Dexamethasone co-treated with Indomethacin co-treated with INS protein] results in increased expression of LEP mRNA (PMID 23086663)
- [the compound co-treated with 1-Methyl-3-isobutylxanthine co-treated with Dexamethasone co-treated with Indomethacin co-treated with INS protein] results in increased expression of LPL mRNA (PMID 23086663)
- [the compound co-treated with Dexamethasone co-treated with 1-Methyl-3-isobutylxanthine co-treated with INS protein] results in increased expression of LPL mRNA (PMID 20206132, 33865937)
- [the compound co-treated with Dexamethasone co-treated with 1-Methyl-3-isobutylxanthine co-treated with INS protein] results in increased expression of LPL protein (PMID 33865937)
- [the compound co-treated with Dexamethasone co-treated with 1-Methyl-3-isobutylxanthine co-treated with INS protein] results in increased expression of PPARG mRNA (PMID 20206132, 33865937)
- [the compound co-treated with Dexamethasone co-treated with 1-Methyl-3-isobutylxanthine co-treated with INS protein] results in increased expression of PPARG protein (PMID 20206132, 33865937)
- [the compound co-treated with TF protein co-treated with INS protein co-treated with Dexamethasone co-treated with 1-Methyl-3-isobutylxanthine co-treated with Hydrocortisone co-treated with Triiodothyronine] results in increased expression of PPARA mRNA (PMID 33476690)
- [the compound co-treated with TF protein co-treated with INS protein co-treated with Dexamethasone co-treated with 1-Methyl-3-isobutylxanthine co-treated with Hydrocortisone co-treated with Triiodothyronine] results in increased expression of PPARD mRNA (PMID 33476690)
- [the compound co-treated with TF protein co-treated with INS protein co-treated with Dexamethasone co-treated with 1-Methyl-3-isobutylxanthine co-treated with Hydrocortisone co-treated with Triiodothyronine] results in increased expression of PPARGC1A mRNA (PMID 33476690)
- [the compound co-treated with TF protein co-treated with INS protein co-treated with Dexamethasone co-treated with 1-Methyl-3-isobutylxanthine co-treated with Hydrocortisone co-treated with Triiodothyronine] results in increased expression of PPARG mRNA (PMID 33476690)
- [the compound co-treated with TF protein co-treated with INS protein co-treated with Dexamethasone co-treated with 1-Methyl-3-isobutylxanthine co-treated with Hydrocortisone co-treated with Triiodothyronine] results in increased expression of PPARG protein (PMID 33476690)
- [the compound co-treated with TF protein co-treated with INS protein co-treated with Dexamethasone co-treated with 1-Methyl-3-isobutylxanthine co-treated with Hydrocortisone co-treated with Triiodothyronine] results in increased expression of SREBF1 mRNA (PMID 33476690)
- [the compound co-treated with TF protein co-treated with INS protein co-treated with Dexamethasone co-treated with 1-Methyl-3-isobutylxanthine co-treated with Hydrocortisone co-treated with Triiodothyronine] results in increased expression of UCP1 mRNA (PMID 33476690)
- the compound inhibits the reaction and results in increased secretion of INS protein inhibits the reaction and results in increased secretion of SERPINE1 protein (PMID 12940867)
- the compound inhibits the reaction [[Ascorbic Acid co-treated with beta-glycerophosphoric acid co-treated with Dexamethasone co-treated with INS protein] results in increased expression of SP7 mRNA] (PMID 25932594)
- the compound inhibits the reaction [Fatty Acids, Nonesterified inhibits the reaction [INS protein results in increased secretion of Glucose]] (PMID 14625208)
- the compound inhibits the reaction [Fatty Acids, Nonesterified results in decreased expression of INS mRNA] (PMID 14625208)
- the compound inhibits the reaction [INS protein results in increased expression of NAMPT protein] (PMID 21694775)
- the compound inhibits the reaction [INS protein results in increased secretion of RETN protein] (PMID 14671216)
- the compound inhibits the reaction [Palmitic Acid results in decreased expression of INS protein] (PMID 18155663)
- the compound promotes the reaction [[Ascorbic Acid co-treated with beta-glycerophosphoric acid co-treated with Dexamethasone co-treated with INS protein] results in increased expression of NR1H3 mRNA] (PMID 25932594)
- the compound promotes the reaction [[Ascorbic Acid co-treated with beta-glycerophosphoric acid co-treated with Dexamethasone co-treated with INS protein] results in increased expression of SREBF1 mRNA] (PMID 25932594)
- the compound promotes the reaction [INS protein results in increased uptake of Glucose] (PMID 15277403, 25796170)
- Rosmarinic Acid affects the reaction [[the compound co-treated with TF protein co-treated with INS protein co-treated with Dexamethasone co-treated with 1-Methyl-3-isobutylxanthine co-treated with Hydrocortisone co-treated with Triiodothyronine] results in increased expression of PPARGC1A mRNA] (PMID 33476690)
- [Rosmarinic Acid co-treated with the compound co-treated with TF protein co-treated with INS protein co-treated with Dexamethasone co-treated with 1-Methyl-3-isobutylxanthine co-treated with Hydrocortisone co-treated with Triiodothyronine] results in decreased expression of NFE2L2 mRNA (PMID 33476690)
- [Rosmarinic Acid co-treated with the compound co-treated with TF protein co-treated with INS protein co-treated with Dexamethasone co-treated with 1-Methyl-3-isobutylxanthine co-treated with Hydrocortisone co-treated with Triiodothyronine] results in decreased expression of TGFB1 mRNA (PMID 33476690)
- [Rosmarinic Acid co-treated with the compound co-treated with TF protein co-treated with INS protein co-treated with Dexamethasone co-treated with 1-Methyl-3-isobutylxanthine co-treated with Hydrocortisone co-treated with Triiodothyronine] results in increased expression of NFKBIA mRNA (PMID 33476690)
- Rosmarinic Acid inhibits the reaction [[the compound co-treated with TF protein co-treated with INS protein co-treated with Dexamethasone co-treated with 1-Methyl-3-isobutylxanthine co-treated with Hydrocortisone co-treated with Triiodothyronine] results in increased expression of PPARA mRNA] (PMID 33476690)
- Rosmarinic Acid inhibits the reaction [[the compound co-treated with TF protein co-treated with INS protein co-treated with Dexamethasone co-treated with 1-Methyl-3-isobutylxanthine co-treated with Hydrocortisone co-treated with Triiodothyronine] results in increased expression of PPARD mRNA] (PMID 33476690)
- Rosmarinic Acid inhibits the reaction [[the compound co-treated with TF protein co-treated with INS protein co-treated with Dexamethasone co-treated with 1-Methyl-3-isobutylxanthine co-treated with Hydrocortisone co-treated with Triiodothyronine] results in increased expression of PPARG protein] (PMID 33476690)
- Rosmarinic Acid inhibits the reaction [[the compound co-treated with TF protein co-treated with INS protein co-treated with Dexamethasone co-treated with 1-Methyl-3-isobutylxanthine co-treated with Hydrocortisone co-treated with Triiodothyronine] results in increased expression of SREBF1 mRNA] (PMID 33476690)
- Rosmarinic Acid inhibits the reaction [[the compound co-treated with TF protein co-treated with INS protein co-treated with Dexamethasone co-treated with 1-Methyl-3-isobutylxanthine co-treated with Hydrocortisone co-treated with Triiodothyronine] results in increased expression of UCP1 mRNA] (PMID 33476690)
- T 0070907 inhibits the reaction [[the compound co-treated with 1-Methyl-3-isobutylxanthine co-treated with Dexamethasone co-treated with Indomethacin co-treated with INS protein] results in increased expression of LEP mRNA] (PMID 23086663)
- T 0070907 inhibits the reaction [[the compound co-treated with 1-Methyl-3-isobutylxanthine co-treated with Dexamethasone co-treated with Indomethacin co-treated with INS protein] results in increased expression of LPL mRNA] (PMID 23086663)
- TGFB1 protein inhibits the reaction [[the compound co-treated with Dexamethasone co-treated with 1-Methyl-3-isobutylxanthine co-treated with INS protein] results in increased expression of LPL mRNA] (PMID 20206132)
- TGFB1 protein inhibits the reaction [[the compound co-treated with Dexamethasone co-treated with 1-Methyl-3-isobutylxanthine co-treated with INS protein] results in increased expression of PPARG mRNA] (PMID 20206132)
- the compound inhibits the reaction [Methamphetamine results in decreased phosphorylation of INSR protein] (PMID 31270305)
- the compound inhibits the reaction [Pyruvaldehyde results in decreased phosphorylation of INSR protein] (PMID 22917016)
- the compound inhibits the reaction [Arsenic Trioxide results in increased phosphorylation of IRS1 protein] (PMID 30362509)
- the compound inhibits the reaction [Methamphetamine results in decreased phosphorylation of IRS1 protein] (PMID 31270305)
- Tretinoin promotes the reaction [the compound results in increased expression of ITGA5 protein] (PMID 19467017)
- [the compound co-treated with tert-Butylhydroperoxide] results in increased expression of ITGAV mRNA (PMID 20847119)
- the compound inhibits the reaction [tert-Butylhydroperoxide results in increased expression of ITGAV mRNA] (PMID 20847119)
- KEAP1 protein promotes the reaction [the compound results in increased susceptibility to Arsenic Trioxide] (PMID 22684020)
- [the compound co-treated with tert-Butylhydroperoxide] results in increased expression of KLF2 mRNA (PMID 20847119)
- [the compound co-treated with tert-Butylhydroperoxide] results in increased expression of LITAF mRNA (PMID 20847119)
- the compound inhibits the reaction [tert-Butylhydroperoxide results in increased expression of LITAF mRNA] (PMID 20847119)
- LPIN1 gene SNP results in increased susceptibility to the compound (PMID 18693052)
- the compound promotes the reaction [[Dexamethasone co-treated with 1-Methyl-3-isobutylxanthine] results in increased expression of LPL mRNA] (PMID 19186324)
- T 0070907 inhibits the reaction [the compound results in increased expression of LPL mRNA] (PMID 29787037, 30382123)
- the compound affects the reaction [Methamphetamine affects the phosphorylation of MAPK1 protein] (PMID 31270305)
- the compound promotes the reaction [Chlorpyrifos results in increased activity of MAPK1 protein] (PMID 24793810)
- the compound affects the reaction [Methamphetamine affects the phosphorylation of MAPK3 protein] (PMID 31270305)
- the compound promotes the reaction [Chlorpyrifos results in increased activity of MAPK3 protein] (PMID 24793810)
- the compound inhibits the reaction [Methamphetamine results in increased phosphorylation of MAPT protein] (PMID 31270305)
- [the compound co-treated with tert-Butylhydroperoxide] results in decreased expression of MB21D2 mRNA (PMID 20847119)
- INT 131 inhibits the reaction [[the compound binds to MED1 protein modified form] which binds to PPARG protein] (PMID 19452630)
- [the compound binds to MED1 protein modified form] which binds to PPARG protein (PMID 19452630)
- the compound inhibits the reaction [TNF protein results in decreased expression of MFN2 mRNA] (PMID 24898700)
- the compound inhibits the reaction [TNF protein results in decreased expression of MFN2 protein] (PMID 24898700)
- the compound inhibits the reaction [Tetradecanoylphorbol Acetate results in increased expression of MMP9 mRNA] (PMID 21454668)
- the compound inhibits the reaction [Tetradecanoylphorbol Acetate results in increased secretion of MMP9 protein] (PMID 21454668)
- [the compound co-treated with Atorvastatin] results in increased expression of MSR1 mRNA (PMID 15183127)
- the compound inhibits the reaction [tris(2,3-dibromopropyl)isocyanurate results in increased expression of MTOR protein] (PMID 36972168)
- [the compound co-treated with tert-Butylhydroperoxide] results in increased expression of MXD1 mRNA (PMID 20847119)
- the compound inhibits the reaction [tert-Butylhydroperoxide results in increased expression of MXD1 mRNA] (PMID 20847119)
- PRKAA1 protein affects the reaction [the compound inhibits the reaction [Glucose affects the localization of NCF1 protein]] (PMID 17916771)
- the compound inhibits the reaction [Glucose affects the localization of NCF1 protein] (PMID 17916771)
- [the compound binds to PPARG protein] which affects the localization of NCOA1 protein (PMID 10871190)
- [the compound co-treated with tert-Butylhydroperoxide] results in increased expression of NDRG1 mRNA (PMID 20847119)
- NFATC2 gene polymorphism affects the susceptibility to the compound (PMID 20628086)
- 2-chloro-5-nitrobenzanilide inhibits the reaction [the compound inhibits the reaction [Glucose results in decreased expression of NFE2L2 protein]] (PMID 21333731)
- NFE2L2 protein promotes the reaction [the compound results in increased expression of PPARG protein] (PMID 22684020)
- NFE2L2 protein promotes the reaction [the compound results in increased susceptibility to Arsenic Trioxide] (PMID 22684020)
- PPARG protein affects the reaction [the compound inhibits the reaction [Irinotecan results in increased expression of NFE2L2 mRNA]] (PMID 34699766)
- [the compound co-treated with Rotenone] results in increased expression of NFE2L2 protein (PMID 24374061)
- the compound inhibits the reaction [Glucose results in decreased expression of NFE2L2 protein] (PMID 21333731)
- the compound inhibits the reaction [Irinotecan results in increased expression of NFE2L2 mRNA] (PMID 34699766)
- the compound inhibits the reaction [Irinotecan results in increased expression of NOS2 mRNA] (PMID 34699766)
- the compound inhibits the reaction [Palmitic Acid results in increased expression of NOS2 mRNA] (PMID 18155663)
- 2-(4-morpholinyl)-8-phenyl-4H-1-benzopyran-4-one inhibits the reaction [the compound inhibits the reaction [Glucose results in decreased phosphorylation of NOS3 protein]] (PMID 19767878)
- 2-(4-morpholinyl)-8-phenyl-4H-1-benzopyran-4-one inhibits the reaction [the compound inhibits the reaction [[Glucose results in decreased phosphorylation of NOS3 protein] which results in increased abundance of Nitric Oxide]] (PMID 19767878)
- the compound inhibits the reaction [Glucose results in decreased phosphorylation of NOS3 protein] (PMID 19767878)
- the compound inhibits the reaction [[Glucose results in decreased phosphorylation of NOS3 protein] which results in increased abundance of Nitric Oxide] (PMID 19767878)
- Wortmannin inhibits the reaction [the compound inhibits the reaction [Glucose results in decreased phosphorylation of NOS3 protein]] (PMID 19767878)
- Wortmannin inhibits the reaction [the compound inhibits the reaction [[Glucose results in decreased phosphorylation of NOS3 protein] which results in increased abundance of Nitric Oxide]] (PMID 19767878)
- the compound inhibits the reaction [Oxygen deficiency results in increased expression of NOX4 mRNA] (PMID 19520921)
- PPARG protein affects the reaction [the compound inhibits the reaction [Irinotecan results in increased expression of NQO1 mRNA]] (PMID 34699766)
- [the compound co-treated with Rotenone] results in increased expression of NQO1 protein (PMID 24374061)
- the compound inhibits the reaction [Irinotecan results in increased expression of NQO1 mRNA] (PMID 34699766)
- 22-hydroxycholesterol promotes the reaction [the compound results in increased expression of NR1H3 mRNA] (PMID 15381068)
- [Oleic Acid co-treated with the compound] results in increased expression of NR1H3 mRNA (PMID 24534255)
- PPARG protein affects the reaction [the compound results in increased expression of NR1H3 mRNA] (PMID 31778932)
- the compound binds to and results in increased activity of NR1I2 protein (PMID 33049310)
- [Oleic Acid co-treated with the compound] results in decreased expression of NR1I3 mRNA (PMID 24534255)
- Bexarotene promotes the reaction [the compound results in increased expression of PIK3R1 mRNA] (PMID 10548525)
- PINK1 protein affects the susceptibility to the compound (PMID 27553674)
- the compound inhibits the reaction [decamethrin results in decreased expression of and affects the localization of PINK1 protein] (PMID 27553674)
- PLIN1 gene polymorphism affects the susceptibility to the compound (PMID 16732015)
- the compound promotes the reaction [Oleic Acid results in increased expression of PLIN2 mRNA] (PMID 24534255)
- the compound promotes the reaction [Oleic Acid results in increased expression of PLIN4 mRNA] (PMID 24534255)
- the compound binds to and results in increased activity of PPAR protein (PMID 15949695)
- 2-(2-amino-3-methoxyphenyl)-4H-1-benzopyran-4-one inhibits the reaction [Acetaldehyde inhibits the reaction [the compound results in increased activity of PPARG protein]] (PMID 17030193)
- 2-chloro-5-nitrobenzanilide affects the reaction [the compound affects the localization of PPARG protein] (PMID 22321707)
- 2-chloro-5-nitrobenzanilide inhibits the reaction [the compound inhibits the reaction [Glucose results in decreased expression of PPARG protein]] (PMID 21333731)
- 2-chloro-5-nitrobenzanilide inhibits the reaction [the compound results in increased activity of PPARG protein] (PMID 21660147, 23964924, 30138673)
- 2-chloro-5-nitrobenzanilide inhibits the reaction [the compound results in increased expression of PPARG mRNA] (PMID 18949406, 21354099, 22321707)
- 2-chloro-5-nitrobenzanilide inhibits the reaction [the compound results in increased expression of PPARG protein] (PMID 22321707, 24793810)
- 4,4'-bisphenol F inhibits the reaction [the compound results in increased activity of PPARG protein] (PMID 30138673)
- Acetaldehyde inhibits the reaction [the compound results in increased activity of PPARG protein] (PMID 17030193)
- alisol B inhibits the reaction [the compound results in increased expression of PPARG mRNA] (PMID 35745142)
- bisphenol A diglycidyl ether inhibits the reaction [the compound results in increased activity of PPARG protein] (PMID 30138673)
- bisphenol AF metabolite inhibits the reaction [the compound results in increased activity of PPARG protein] (PMID 30408883)
- bisphenol A inhibits the reaction [the compound results in increased activity of PPARG protein] (PMID 30138673, 30408883)
- bisphenol F diglycidyl ether inhibits the reaction [the compound results in increased activity of PPARG protein] (PMID 30138673)
- bisphenol S inhibits the reaction [the compound results in increased activity of PPARG protein] (PMID 30138673)
- Cyanamide inhibits the reaction [Ethanol inhibits the reaction [the compound results in increased activity of PPARG protein]] (PMID 17030193)
- delta(9)-tetrahydrocannabinolic acid inhibits the reaction [the compound results in increased expression of PPARG mRNA] (PMID 28853159)
- Diclofenac inhibits the reaction [the compound results in increased activity of PPARG protein] (PMID 30138673)
- diphenyltin chloride inhibits the reaction [the compound binds to PPARG protein] (PMID 19497422)
- Ethanol inhibits the reaction [the compound results in increased activity of PPARG protein] (PMID 17030193)
- fluoxastrobin inhibits the reaction [the compound results in increased activity of PPARG protein] (PMID 30818834)
- Fomepizole inhibits the reaction [Ethanol inhibits the reaction [the compound results in increased activity of PPARG protein]] (PMID 17030193)
- Indomethacin inhibits the reaction [the compound binds to PPARG protein] (PMID 9013583)
- INT 131 inhibits the reaction [the compound binds to PPARG protein] (PMID 19452630)
- INT 131 inhibits the reaction [the compound results in increased expression of PPARG mRNA] (PMID 19452630)
- kresoxim-methyl inhibits the reaction [the compound results in increased activity of PPARG protein] (PMID 30818834)
- picoxystrobin inhibits the reaction [the compound results in increased activity of PPARG protein] (PMID 30818834)
- PPARG gene polymorphism affects the susceptibility to the compound (PMID 16084854)
- PPARG mRNA affects the susceptibility to the compound (PMID 17535976, 20663321)
- PPARG protein affects the reaction [the compound inhibits the reaction [Irinotecan results in increased expression of TNF mRNA]] (PMID 34699766)
- PPARG protein affects the reaction [the compound results in increased expression of PTEN protein] (PMID 16425225)
- PPARG protein promotes the reaction [the compound results in decreased expression of TPM3 protein alternative form] (PMID 19369484)
- PPARG protein results in increased susceptibility to [the compound co-treated with Cisplatin] (PMID 27417252)
- Proflavine inhibits the reaction [the compound results in increased activity of PPARG protein] (PMID 30818834)
- pyridaben inhibits the reaction [the compound results in increased activity of PPARG protein] (PMID 30818834)
- Quercetin promotes the reaction [the compound results in increased expression of PPARG protein] (PMID 25765892)
- Ro 41-5253 inhibits the reaction [the compound binds to PPARG protein] (PMID 17290005)
- the compound binds to and affects the activity of PPARG protein (PMID 16527820)
- [the compound binds to and affects the activity of PPARG protein] which results in increased abundance of Nitric Oxide (PMID 16527820)
- the compound binds to and affects the localization of and results in increased activity of PPARG protein (PMID 29408570)
- the compound binds to and results in increased activity of PPARG protein (PMID 10871190, 11139385, 15254749)
- [the compound binds to and results in increased activity of PPARG protein] which results in decreased susceptibility to Cisplatin (PMID 21781307)
- [the compound binds to and results in increased activity of PPARG protein] which results in decreased susceptibility to MT19c compound (PMID 21781307)
- [the compound binds to and results in increased activity of PPARG protein] which results in increased susceptibility to Arsenic Trioxide (PMID 22684020)
- [the compound binds to and results in increased activity of PPARG protein] which results in increased susceptibility to Cisplatin (PMID 21781307)
- [the compound co-treated with Rotenone] results in increased expression of PPARG protein (PMID 24374061)
- the compound inhibits the reaction [Arsenic Trioxide results in decreased expression of PPARG protein] (PMID 30362509)
- the compound inhibits the reaction [Chlorpyrifos results in decreased expression of PPARG protein] (PMID 24793810)
- the compound inhibits the reaction [Fatty Acids, Nonesterified results in decreased expression of PPARG mRNA] (PMID 14625208)
- the compound inhibits the reaction [Glucose results in decreased expression of PPARG protein] (PMID 21333731)
- the compound inhibits the reaction [[PPARG protein co-treated with RXRA protein] binds to SLC2A4 promoter] (PMID 12777391)
- the compound promotes the reaction [[Dexamethasone co-treated with 1-Methyl-3-isobutylxanthine] results in increased expression of PPARG mRNA] (PMID 19186324)
- the compound promotes the reaction [PPARG protein results in decreased abundance of Adenosine Triphosphate] (PMID 26670611)
- the compound promotes the reaction [PPARG protein results in increased abundance of Fatty Acids, Nonesterified] (PMID 26670611)
- the compound promotes the reaction [tris(2,3-dibromopropyl)isocyanurate results in increased expression of PPARG protein] (PMID 36972168)
- [the compound results in increased activity of PPARG protein] which results in increased abundance of Tretinoin (PMID 16982809)
- Rotenone inhibits the reaction [the compound results in increased activity of PPARG protein] (PMID 30818834)
- [RXRA co-treated with the compound] results in increased expression of PPARG mRNA (PMID 16213464)
- [T 0070907 binds to PPARG protein] which results in decreased susceptibility to the compound (PMID 30382123)
- T 0070907 inhibits the reaction [the compound results in increased activity of PPARG protein] (PMID 30382123)
- T 0070907 inhibits the reaction [the compound results in increased expression of PPARG mRNA] (PMID 21354099)
- T 0070907 inhibits the reaction [the compound results in increased expression of PPARG mRNA alternative form] (PMID 30382123)
- tetrabromobisphenol A inhibits the reaction [the compound results in increased activity of PPARG protein] (PMID 30138673)

Compound: Rosiglitazone (MeSH D000077154)
